TP73 (tumor protein p73)
Homo sapiens, OmniPath curated transcription factor targets

Targets, with the resources that list them (169):
- PHLDA3: HTRIdb; PMID 21245298
- FAT1: HTRIdb; PMID 21245298
- PMVK (phosphomevalonate kinase): HTRIdb; PMID 21245298
- DTWD1: HTRIdb; PMID 21245298
- RRM2B: CollecTRI, GEREDB, HTRIdb; PMID 10980602, 21245298
- CDKAL1 (CDKAL1 threonylcarbamoyladenosine tRNA methylthiotransferase): DoRothEA, HTRIdb, ReMap; PMID 21245298
- GTPBP3: HTRIdb; PMID 21245298
- FAM20A: HTRIdb; PMID 21245298
- BAX (BCL2 associated X, apoptosis regulator): CollecTRI, DoRothEA, ExTRI, GOA, HTRIdb, TRRUST; PMID 10559267, 11748232, 17346710, 17521288, 18034190, 18418051, 18421303, 18644986 and 2 more
- CHST12: HTRIdb; PMID 21245298
- GPC3: HTRIdb; PMID 21245298
- PCDH7: HTRIdb; PMID 21245298
- ATOSA: HTRIdb; PMID 21245298
- RFX3: HTRIdb; PMID 21245298
- FST: HTRIdb; PMID 21245298
- SLC16A10: HTRIdb; PMID 21245298
- FBLN1: HTRIdb; PMID 21245298
- IER5: HTRIdb; PMID 21245298
- AEN: HTRIdb; PMID 21245298
- CHD2: HTRIdb; PMID 21245298
- PSTPIP2 (proline-serine-threonine phosphatase interacting protein 2): HTRIdb; PMID 21245298
- CYP3A7: HTRIdb; PMID 21245298
- HAAO: HTRIdb; PMID 21245298
- HIGD1A: HTRIdb; PMID 21245298
- KRT80: HTRIdb; PMID 21245298
- RBPJ: DoRothEA, HTRIdb, ReMap; PMID 21245298
- PHF14: HTRIdb; PMID 21245298
- RRAD: HTRIdb; PMID 21245298
- SNX5: HTRIdb; PMID 21245298
- ARHGAP5: HTRIdb; PMID 21245298
- EEA1: HTRIdb; PMID 21245298
- PCCA: HTRIdb; PMID 21245298
- MTHFD1L: HTRIdb; PMID 21245298
- CCND3: CollecTRI, DoRothEA, HTRI, HTRIdb; PMID 19861536
- SNCA: HTRIdb; PMID 21245298
- CERS6: HTRIdb; PMID 21245298
- BBC3: CollecTRI, DoRothEA, ExTRI, GEREDB, HOCOMOCO, JASPAR, KEGG, KEGG-MEDICUS, SIGNOR, TRRUST; PMID 15650240, 15865927, 17700533, 18565851, 18579560, 19421143
- WDR20: HTRIdb; PMID 21245298
- KIAA1958 (KIAA1958): HTRIdb; PMID 21245298
- ANK1: HTRIdb; PMID 21245298
- HS6ST2: HTRIdb; PMID 21245298
- PTPRO: HTRIdb; PMID 21245298
- ADCY9 (adenylate cyclase 9): HTRIdb; PMID 21245298
- SUSD1: HTRIdb; PMID 21245298
- HSD17B3: DoRothEA, HTRIdb, ReMap; PMID 21245298
- KPNA1 (karyopherin subunit alpha 1): HTRIdb; PMID 21245298
- BCAS3: DoRothEA, HTRIdb, ReMap; PMID 21245298
- PTPRM (protein tyrosine phosphatase receptor type M): HTRIdb; PMID 21245298
- TMEM183A: HTRIdb; PMID 21245298
- APBB2: DoRothEA, HTRIdb, ReMap; PMID 21245298
- CREBBP: CollecTRI, ExTRI, HTRIdb; PMID 10435630, 10648616, 11172610, 21245298
- NOTCH1: HTRIdb; PMID 21245298
- PMAIP1: CollecTRI, DoRothEA, ExTRI, JASPAR, SIGNOR, TRRUST; PMID 17700533, 20160496, 20195489, 20591651
- WNK1: HTRIdb; PMID 21245298
- CCNG2: HTRIdb; PMID 21245298
- VDR: CollecTRI, DoRothEA, ExTRI, GEREDB, TRRUST; PMID 17716971
- CAMK2D: DoRothEA, HTRIdb, ReMap; PMID 21245298
- SMARCB1 (SWI/SNF related BAF chromatin remodeling complex subunit B1): HTRIdb; PMID 21245298
- KAT2B: CollecTRI, ExTRI, HTRIdb; PMID 14614455, 21245298
- VTI1A: HTRIdb; PMID 21245298
- ABCB9: HTRIdb; PMID 21245298
- KCTD1: HTRIdb; PMID 21245298
- PUM1: HTRIdb; PMID 21245298
- PRKCE: DoRothEA, HTRIdb, ReMap; PMID 21245298
- GDNF: HTRIdb; PMID 21245298
- DHX37: HTRIdb; PMID 21245298
- PCNX2: HTRIdb; PMID 21245298
- AEBP2: HTRIdb; PMID 21245298
- ACTN1: DoRothEA, HTRIdb, ReMap; PMID 21245298
- NECTIN1: HTRIdb; PMID 21245298
- E2F1: ARACNe-GTEx, CollecTRI, DoRothEA, TRRUST; PMID 19363520
- NLGN1: HTRIdb; PMID 21245298
- FASN: CollecTRI, DoRothEA, ExTRI, HTRI, HTRIdb, NTNU.Curated; PMID 16582625, 19861536
- SYNE1: DoRothEA, HOCOMOCO, HTRIdb, JASPAR, ReMap; PMID 21245298
- TGFA (transforming growth factor alpha): DoRothEA, HTRIdb, ReMap; PMID 21245298
- LTBP1: DoRothEA, HTRIdb, ReMap; PMID 21245298
- IRF2BP2: HTRIdb; PMID 21245298
- PDGFC (platelet derived growth factor C): DoRothEA, HTRIdb, ReMap; PMID 21245298
- SHROOM3 (shroom family member 3): HTRIdb; PMID 21245298
- RPS27L: HTRIdb; PMID 21245298
- CDK1 (cyclin dependent kinase 1): CollecTRI, DoRothEA, DoRothEA-A, ExTRI, GEREDB, HTRI, HTRIdb, NTNU.Curated, TRRUST; PMID 11593387, 19067706, 19861536
- PGPEP1: HTRIdb; PMID 21245298
- ZNF365: DoRothEA, HTRIdb, ReMap; PMID 21245298
- PARD3B: DoRothEA, HTRIdb, ReMap; PMID 21245298
- TIPE1 (TNF alpha induced protein 8 like 1): HTRIdb; PMID 21245298
- CDC25C: ARACNe-GTEx, CollecTRI, DoRothEA, ExTRI, HTRI, HTRIdb, NTNU.Curated; PMID 11396965, 19861536
- MLH1: CollecTRI, ExTRI, HTRIdb; PMID 11309270, 18829110, 21245298
- TNFAIP8: HTRIdb; PMID 21245298
- KCNMA1: DoRothEA, HTRIdb, ReMap; PMID 21245298
- MYO3B: DoRothEA, HTRIdb, ReMap; PMID 21245298
- FILIP1L: HTRIdb; PMID 21245298
- COL4A1 (collagen type IV alpha 1 chain): HTRIdb; PMID 21245298
- CDKN1A: CollecTRI, DoRothEA, DoRothEA-A, ExTRI, GOA, HOCOMOCO, HTRIdb, JASPAR, RegNetwork, SIGNOR, TRED, TRRUST; PMID 10207112, 10435630, 11172610, 12639967, 12676926, 12841870, 12934105, 14614455 and 10 more
- SRSF3: HTRIdb; PMID 21245298
- MYO1A: HTRIdb; PMID 21245298
- MS4A12: HTRIdb; PMID 21245298
- AQP3: ARACNe-GTEx, CollecTRI, DoRothEA, ExTRI, NTNU.Curated, TRRUST; PMID 11231003
- XXYLT1: DoRothEA, HTRIdb, ReMap; PMID 21245298
- GSN: DoRothEA, HTRIdb, ReMap; PMID 21245298
- GNAQ: HTRIdb; PMID 21245298
- TCF7L2: HTRIdb; PMID 21245298
- DDB2: HTRIdb; PMID 21245298
- CCDC51: HTRIdb; PMID 21245298
- CA12: HTRIdb; PMID 21245298
- SBF2: DoRothEA, HOCOMOCO, HTRIdb, ReMap; PMID 21245298
- ZMAT3: DoRothEA, HTRIdb, ReMap; PMID 21245298
- SIPA1L1: DoRothEA, HTRIdb, ReMap; PMID 21245298
- CPN1: HTRIdb; PMID 21245298
- GADD45A: CollecTRI, ExTRI, GEREDB, HTRIdb; PMID 10435630, 21245298
- STARD4: HTRIdb; PMID 21245298
- FAF1: DoRothEA, HTRIdb, ReMap; PMID 21245298
- NEDD4L: DoRothEA, HTRIdb, ReMap; PMID 21245298
- PTPN14 (protein tyrosine phosphatase non-receptor type 14): DoRothEA, HTRIdb, ReMap; PMID 21245298
- PRKAG2: DoRothEA, HTRIdb, ReMap; PMID 21245298
- PCNX1: HTRIdb; PMID 21245298
- ALDH3A1: HTRIdb; PMID 21245298
- POLD2: CollecTRI, DoRothEA, HTRI, HTRIdb; PMID 19861536
- KCNN3: DoRothEA, HTRIdb, ReMap; PMID 21245298
- CHRNA6: HTRIdb; PMID 21245298
- PTGFRN: HTRIdb; PMID 21245298
- FDXR: ARACNe-GTEx, CollecTRI, DoRothEA, ExTRI, TRRUST; PMID 12370809
- PPFIBP1: HTRIdb; PMID 21245298
- GARNL3: HTRIdb; PMID 21245298
- KCNC2: HTRIdb; PMID 21245298
- MYOM1: HTRIdb; PMID 21245298
- ATF3 (activating transcription factor 3): HTRIdb; PMID 21245298
- BIRC5: ARACNe-GTEx, CollecTRI, DoRothEA, ExTRI, GEREDB, TRRUST; PMID 12748190, 15225415, 19067706
- TRPM1: HTRIdb; PMID 21245298
- MDM2: CollecTRI, DoRothEA, ExTRI, JASPAR, RegNetwork, TRED, TRRUST; PMID 10207051, 10469568, 11245471, 15734740, 20156675, 20921405
- CABLES1: CollecTRI, DoRothEA, RegNetwork, TRED, TRRUST; PMID 11706030
- GALK2: HTRIdb; PMID 21245298
- ACSF3 (acyl-CoA synthetase family member 3): HTRIdb; PMID 21245298
- NHS: DoRothEA, HTRIdb, ReMap; PMID 21245298
- DCUN1D3: HTRIdb; PMID 21245298
- IFNAR1 (interferon alpha and beta receptor subunit 1): HTRIdb; PMID 21245298
- ERBB4: DoRothEA, HTRIdb, ReMap; PMID 21245298
- PCNA: HTRIdb; PMID 21245298
- CAMTA1: HTRIdb; PMID 21245298
- METTL8: DoRothEA, HTRIdb, ReMap; PMID 21245298
- PARN: HTRIdb; PMID 21245298
- TRIM55: HTRIdb; PMID 21245298
- ADORA2B: HTRIdb; PMID 21245298
- RECK: HTRIdb; PMID 21245298
- ADAMTS3: HTRIdb; PMID 21245298
- BTG4: HTRIdb; PMID 21245298
- SYT8: HTRIdb; PMID 21245298
- EIF2AK3: HTRIdb; PMID 21245298
- TERT: CollecTRI, DoRothEA, ExTRI, GEREDB, TFactS, TRRUST; PMID 15734740, 16205639, 16234237, 22496369
- BICD2: HTRIdb; PMID 21245298
- UQCC1: DoRothEA, HTRIdb, ReMap; PMID 21245298
- ASTN2: HTRIdb; PMID 21245298
- CD70 (CD70 molecule): HTRIdb; PMID 21245298
- NOS1AP: HTRIdb; PMID 21245298
- BNC2: HTRIdb; PMID 21245298
- NR1I2: HTRIdb; PMID 21245298
- NR6A1: HTRIdb; PMID 21245298
- FBXO32: HTRIdb; PMID 21245298
- RGS7: HTRIdb; PMID 21245298
- S100A2: CollecTRI, ExTRI, HTRIdb, NTNU.Curated; PMID 16449968, 21245298
- ADA (adenosine deaminase): CollecTRI, DoRothEA, ExTRI, GEREDB, HTRI, HTRIdb; PMID 14647469, 19861536
- LATS2 (large tumor suppressor kinase 2): HTRIdb; PMID 21245298
- CDC42EP3: DoRothEA, HTRIdb, ReMap; PMID 21245298
- ANKRD10: HTRIdb; PMID 21245298
- ARHGAP25: HTRIdb; PMID 21245298
- TRIM22: HTRIdb; PMID 21245298
- PTK2: HTRIdb; PMID 21245298
- NMU: HTRIdb; PMID 21245298
- EDN2: HTRIdb; PMID 21245298
- ATL1: HTRIdb; PMID 21245298
